Organisms with evidence: not recorded in this copy
Source: MetaCyc

Reactions in order:
1. H2O + thiamine triphosphate => H+ + phosphate + thiamine diphosphate (EC 3.6.1.28)
   no enzyme is linked to this step in the database
   follows step 2
2. thiamine diphosphate + ATP => thiamine triphosphate + ADP (EC 2.7.4.15)
   enzyme: thiamine diphosphate kinase, gene not recorded (protein thiamine diphosphate kinase subunit 1 + thiamine diphosphate kinase subunit 2); activated by Mg2+

The pathway described above is: thiamine triphosphate metabolism

Identifier: PWY-7369
Synonyms: thiamin triphosphate metabolism
Pathway class: Metabolite Interconversion
Linked pathways: thiamine diphosphate -> thiamine diphosphate biosynthesis IV (eukaryotes)
Expected taxonomic range: Eukaryota; Bacteria; Fungi
